MicroRNA-21 Regulates PI3K/Akt/mTOR Signaling by Targeting TGFBI during Skeletal Muscle Development in Pigs.
MicroRNA-21 Regulates PI3K/Akt/mTOR Signaling by Targeting TGFβI during Skeletal Muscle Development in Pigs. Lijing Bai, et al. PLoS One. 2015;10(5):e0119396. PMC4423774, F6

. Crosstalk between miR-21, the target gene TGFβI and the PI3K/Akt/mTOR signaling pathway in myogenesis.

Text mining of the figure suggests these Homo sapiens genes: PIK3CB, AKT1, BMP7, AKT3, BMP8A, AKT2, BMP2, BMP10, BMP4, PIK3CA, BMP5, BMP3, GDF7, BMP15, GDF3, BMP6, TGFBI, PIK3CG, GDF6, BMP1, PIK3CD, BMP8B, GDF5, PIK3R3, PIK3R6, PIK3R4, GDF1, MTOR, GDF2, PIK3R5
